Pathway figure: Role of green tea in cancer prevention through the modulation of genes involved in initiations, promotion, and progression of cancer
Paper: Implications of Green Tea and Its Constituents in the Prevention of Cancer via the Modulation of Cell Signalling Pathway. Arshad H. Rahmani, et al. Biomed Res Int. 2015;2015:925640. PMC4419223, F2
Text mining of the figure suggests these Homo sapiens genes: PTEN, MT-CO2, BCL2, BAX
Text mining of the figure suggests these Mus musculus genes: Pten, mt-Co2, Bcl2, Bax
